Organism: Streptococcus suis (strain 98HAH33)

Sub-pathway: malonyl-CoA from acetyl-CoA
Step 1 of 1: Acetyl-coenzyme A carboxylase carboxyl transferase subunit beta, gene accD (SSU98_1802), UniProt A4W3M1, EC 2.1.3.15
  N(6)-carboxybiotinyl-L-lysyl-[protein] + acetyl-CoA = N(6)-biotinyl-L-lysyl-[protein] + malonyl-CoA [RHEA:54728]
  Cofactors: Zn(2+)
  Location: Cytoplasm
  Evidence for the pathway: by sequence model

Pathway: malonyl-CoA biosynthesis (lipid metabolism) in Streptococcus suis (strain 98HAH33).
